Measuring relative utilization of aerobic glycolysis in breast cancer cells by positional isotopic discrimination
Measuring relative utilization of aerobic glycolysis in breast cancer cells by positional isotopic discrimination. Da-Qing Yang, et al. FEBS Lett. ;590(18):3179-3187. PMC5039094, Figure 1

If 100% glycolysis, [1-13C]glucose will result in 1:1 13C to 12C at C3 of lactate, but all of the labeled carbon will be lost as 13CO2 if the glucose is metabolized via the pentose phosphate pathway.
